Regulon: NorR regulon
Species: Acidovorax sp. JS42
Database: RegPrecise 3
Biological process: Nitrosative stress response
Effector: Nitric oxide
Regulator family: Fis
Regulator locus tag: Ajs_1896, Ajs_0093
Regulog: NorR - Comamonadaceae
Regulator type: Transcription factor
Regulation mode: activator (repressor)
Size: 4 genes in 3 operons
Method: comparative genomics reconstruction; positions are relative to the first gene's start codon

Regulated operons:
Operon norR2
  Sites: TAAGGTAAAAATTACCTTT at -21 (score 4.9); AATGGTAGTTATGACCATA at -1 (score 5.2)
  norR2 (Ajs_0093): anaerobic nitric oxide reductase transcription regulator, Fis family
Operon norB-Ajs_0091
  Sites: TATGGTCATAACTACCATT at -155 (score 5.2); AAAGGTAATTTTTACCTTA at -135 (score 4.9); TACGGTTCATTTTACCCAT at -110 (score 3.9)
  norB (Ajs_0092): Nitric-oxide reductase (EC 1.7.99.7), quinol-dependent
  Ajs_0091: Conserved protein
Operon hmp
  Site: AAGAGTCTTTTTGACTACT at -114 (score 3.8)
  hmp (Ajs_1895): Flavohemoprotein (Hemoglobin-like protein) (Flavohemoglobin) (Nitric oxide dioxygenase) (EC 1.14.12.17)
